NAD(+) biosynthesis in Aspergillus terreus (strain NIH 2624 / FGSC A1156)

Class: Cofactor biosynthesis

Sub-pathway: quinolinate from L-kynurenine
Step 1 of 3: Kynurenine 3-monooxygenase, gene bna4, UniProt Q0CRI5, EC 1.14.13.9
  L-kynurenine + NADPH + O2 + H(+) = 3-hydroxy-L-kynurenine + NADP(+) + H2O [RHEA:20545]
  Cofactors: FAD
  Location: Mitochondrion outer membrane
  Evidence for the pathway: by sequence model
Step 2 of 3: Kynureninase 1, gene bna5-1, UniProt Q0CPB0, EC 3.7.1.3
  L-kynurenine + H2O = anthranilate + L-alanine + H(+) [RHEA:16813]
  3-hydroxy-L-kynurenine + H2O = 3-hydroxyanthranilate + L-alanine + H(+) [RHEA:25143]
  Cofactors: pyridoxal 5'-phosphate
  Location: Cytoplasm
  Evidence for the pathway: by sequence model
Step 2 of 3: Kynureninase 2, gene bna5-2, UniProt Q0CZX6, EC 3.7.1.3
  L-kynurenine + H2O = anthranilate + L-alanine + H(+) [RHEA:16813]
  3-hydroxy-L-kynurenine + H2O = 3-hydroxyanthranilate + L-alanine + H(+) [RHEA:25143]
  Cofactors: pyridoxal 5'-phosphate
  Location: Cytoplasm
  Function: Catalyzes the cleavage of L-kynurenine (L-Kyn) and L-3-hydroxykynurenine (L-3OHKyn) into anthranilic acid (AA) and 3-hydroxyanthranilic acid (3-OHAA), respectively.
  Evidence for the pathway: by sequence model
Step 3 of 3: 3-hydroxyanthranilate 3,4-dioxygenase, gene bna1, UniProt Q0D1U6, EC 1.13.11.6
  3-hydroxyanthranilate + O2 = (2Z,4Z)-2-amino-3-carboxymuconate 6-semialdehyde [RHEA:17953]
  Cofactors: Fe(2+)
  Location: Cytoplasm
  Function: Catalyzes the oxidative ring opening of 3-hydroxyanthranilate to 2-amino-3-carboxymuconate semialdehyde, which spontaneously cyclizes to quinolinate.
  Evidence for the pathway: by sequence model
